Possible Homo sapiens genes, matched automatically to the figure's text: PLAAT5, RILPL1, RILPL2, FGGY, TEP1, SEC62, TNP1, TPI1, RP1, MAPRE2, TMEM184B-AS1, RPIA

Caption: (). Panel A, nonoxidative pathway involving a transketolase. Panel B, oxidative pathways.
Paper: Discovery of New Enzymatic Functions and Metabolic Pathways Using Genomic Enzymology Web Tools. Remi Zallot, et al. Curr Opin Biotechnol. ;69:77-90. PMC8238782, F3
Pathway figure: Catabolic pathways for D-apiose
